Automatic matches of the figure's words to Homo sapiens gene names (unchecked): AKT2, PIK3R3, PIK3CA, PIK3R4, AKT1, PIK3CB, PIK3CG, AKT3, PIK3R5, PIK3CD, PIK3R6

Caption: The effects of PI3K/Akt modulation on neuropathic pain development and morphine-induced microglia migration, as well as the expression of pro- and anti-nociceptive factors. The activation of PI3K/Akt pathway signaling cascade is initiated by many cytokines and growth factors as well as by insulin and LPS. This cascade modulates nociceptive information and mediates the central sensitization induced by a noxious stimuli. Inhibition of PI3K/Akt pathway activation reduces symptoms of neuropathic pain, reduces morphine-induced migration and diminishes pronociceptive factors expression. However, it was shown that also activation of PI3K/Akt pathway diminishes pronociceptive and increases antinociceptive factors.
Paper: Targeting the Microglial Signaling Pathways: New Insights in the Modulation of Neuropathic Pain. Katarzyna Popiolek-Barczyk, et al. Curr Med Chem. 2016 Aug;23(26):2908-2928. PMC5427777, Fig. (6)
Pathway figure: Effects of PI3K/Akt modulation on neuropathic pain development and morphine-induced microglia migration, as well as the expression of pro- and anti-nociceptive factors
